Automatic matches of the figure's words to Homo sapiens gene names (unchecked): PAOX, SMS, SRM, SMOX
Automatic matches of the figure's words to Mus musculus gene names (unchecked): Paox, Sms, Srm, Smox

Caption: The mammalian polyamine pathway. Polyamines are derived from the amino acid ornithine, which is decarboxylated by ornithine decarboxylase (ODC) to form the diamine putrescine. Putrescine undergoes the sequential addition of 2 aminopropyl groups to form spermidine followed by spermine. These reactions are catalyzed by the spermidine and spermine synthases (SRM and SMS, respectively), using decarboxylated S-adenosylmethionine as the aminopropyl donor. Catabolism of spermine back to spermidine can occur through direct oxidation via spermine oxidase (SMOX) or by acetylation at the N1 position by spermidine/spermine N1-acetyltransferase (SSAT), followed by oxidation by the acetylpolyamine oxidase (PAOX). This latter two-step mechanism also back-converts spermidine to putrescine via an N1-acetylspermidine (N1-AcSpd) intermediate. Alternatively, acetylated spermine and spermidine can be readily exported from the cell.
Paper: Regulation of Polyamine Metabolism by Curcumin for Cancer Prevention and Therapy. Tracy Murray-Stewart, et al. Med Sci (Basel). 2017 Dec;5(4):38. PMC5753667, F2
Pathway figure: The mammalian polyamine pathway
